Na(+)/H(+) antiporter nhaA (nhaA, b0019, UniProt P13738); also called Sodium/proton antiporter nhaA

Organism: Escherichia coli K-12 MG1655
Location: Cell inner membrane; Multi-pass membrane protein
General function: Involved in sodium ion transport
Specific function: Na(+)/H(+) antiporter that extrudes sodium in exchange for external protons. Catalyzes the exchange of 2 H(+) per Na(+). Can mediate sodium uptake when a transmembrane pH gradient is applied. Active at alkaline pH. Activity is strongly down- regulated below pH 6.5

Metabolites:
Hydrogen ion; Sodium

Gene Ontology:
Component: cell part; integral to membrane; intrinsic to membrane; membrane part
Process: biological regulation; cation homeostasis; cation transport; chemical homeostasis; establishment of localization; homeostatic process; ion homeostasis; ion transport; monovalent inorganic cation homeostasis; monovalent inorganic cation transport; regulation of biological quality; regulation of pH; sodium ion transport; transport

References:
PMID 9278503, PMID 15919996, PMID 8381959, PMID 11258962, PMID 16738553, PMID 15988517, PMID 7737413, PMID 1657980, PMID 2839489, PMID 7592922, PMID 17635927, PMID 1645730, PMID 1630901